Ncoa1: innate immunity interactions
Curated in InnateDB. Organism: Mus musculus.

Ncoa1 physically associates with Cyp24a1 promoter (physical association; Cyp24a1 DNA). chromatin immunoprecipitation assay, osteoblast, osteoblast, PMID 12796488